A biochemical reaction

[Equation]
(S)-2,3-Epoxysqualene <=> Germanicol

[Compounds]
  (S)-2,3-Epoxysqualene (C01054, C30H50O)
  Germanicol (C19833, C30H50O)

[Substrate-product pairs]
  (S)-2,3-Epoxysqualene / Germanicol (RC02619)

[Pathways]
  Sesquiterpenoid and triterpenoid biosynthesis (map00909)

The reaction described above: (S)-2,3-epoxysqualene mutase (cyclizing, germanicol-forming)
KEGG reaction R09710

[Enzymes]
  germanicol synthase (EC 5.4.99.34)

[Orthologs]
  germanicol synthase (M1, K15818)

[Cross-references]
  RHEA: 31006
